SynGO synapse annotation of Ap3s2
GO-CAM causal activity model. Organism: Rattus norvegicus.
Rationale: AP3S2 (AP3-σ3B) was detected in SV biochemical fractions, but not enriched as compared to the P2 fraction. This protein was also detected in SV biochemical fractions in Takamori et al. 2006 (PMID: 17110340). AP3S1 (AP3-σ3A) and AP3S2 (AP3-σ3A) were also detected in SV biochemical fractions prepared from rat brain that were subjected to sucrose gradients and a series of western blots (PMID:9590176, Fig.4). This protein is part of the ubiquitous AP3 complex (PMID:9118953, PMID:9151686).. Experimental description: M&M: "Brain Synaptosomes and SV Purifications. Synaptosomes (P2') and SVs were purified from whole brain of 4- to 6-wk-old Sprague-Dawley rats following the same protocols used in ref. 2 and previously described in ref. 34 for SV, and in ref. 4 for P2'."

Annotated activities:
1. activity of Ap3s2 [PMID 33376223]
   occurs in: synaptic vesicle [PMID 33376223]

Gene products: Ap3s2